MNXR131025: carbonyl reductase (NADPH)

Reaction: NADP(+) + 13-Dihydrodaunorubicin = daunorubicin + NADPH
Mass and charge balanced.
EC numbers: 1.1.1.184 (carbonyl reductase (NADPH))

The same reaction in each source database:
- SABIO-RK 12037: H+ + NADPH + Daunorubicin = NADP+ + 13-Dihydrodaunorubicin
